Reaction: L-Asparagine <-> H2O + 3-Cyano-L-alanine (SABIO-RK)

Lupinus angustifolius: 3-cyanoalanine hydratase (EC 4.2.1.65), NIT4B (Q3LRV4). Source: Cyanide metabolism in higher plants: cyanoalanine hydratase is a NIT4 homolog (PMID 16786295).
  H2O + 3-Cyano-L-alanine => L-Asparagine; tissue cotyledon; rate law Michaelis-Menten; recombinant; pH 8, 30 °C; Vmax 0.0005 katal g^-1, concentration(3-Cyano-L-alanine) 0 to 0.005 M, concentration(unknown compound) 0.0006 to 0.0014 mg/ml, Km(3-Cyano-L-alanine) 0.00093 ± 0.00014 M
Lupinus angustifolius: 3-cyanoalanine hydratase (EC 4.2.1.65), NIT4A (Q5QGZ8). Source: Cyanide metabolism in higher plants: cyanoalanine hydratase is a NIT4 homolog (PMID 16786295).
  3-Cyano-L-alanine + H2O => L-Asparagine; tissue cotyledon; rate law Michaelis-Menten; recombinant; pH 8, 30 °C; concentration(unknown compound) 0.0006 to 0.0014 mg/ml, concentration(3-Cyano-L-alanine) 0 to 0.005 M, Vmax 0.0023 katal g^-1, Km(3-Cyano-L-alanine) 0.00118 ± 0.00011 M